MNXR195836: 5-Chloro-1,2,4-trihydroxybenzene chloride-lyase

Reaction: Hydroxybenzoquinone (MNXM1364739) + 2 H(+) (MNXM1) + chloride (MNXM735978) = 5-Chloro-1,2,4-trihydroxybenzene (MNXM5011)
Mass and charge balanced.
Compounds:
- Hydroxybenzoquinone (MNXM1364739; seedM:cpd04378), C6H3O3, charge -1, SMILES O=C1C=CC(=O)C(=O)[CH-]1
- H(+) (MNXM1; mnx:PROTON), H, charge 1, SMILES [H+]
- chloride (MNXM735978; chebi:17996), Cl, charge -1, SMILES [Cl-]
- 5-Chloro-1,2,4-trihydroxybenzene (MNXM5011; keggC:C07102), C6H5ClO3, charge 0, SMILES OC1=CC(O)=C(O)C=C1Cl
EC numbers: 4.5.1.-

The same reaction in each source database:
- ModelSEED rxn06908 (5-Chloro-1,2,4-trihydroxybenzene chloride-lyase; 5-chlorohydroxyquinol dechlorinase; R05388): 5-Chloro-1,2,4-trihydroxybenzene = 2 H+ + Cl- + Hydroxybenzoquinone
